4-methyl-proline (cpd33481) in ModelSEED biochemistry

formula C6H11NO2, charge 0, mass 129.158; SMILES C[C@H]1C[NH2+][C@H](C(=O)[O-])C1; InChIKey KKJQZEWNZXRJFG-UHNVWZDZSA-N

Synonyms: 4-methylpyrrolidine-2-carboxylic acid

MetaCyc CPD-17722

Formed in:
- NADH + 2 H+ + 3-methyl-delta1-pyrroline-5-carboxylic acid => NAD + 4-methyl-proline (rxn47350)
Consumed in:
- O2 + H+ + NADH-P-OR-NOP + 4-methyl-proline <=> H2O + NAD-P-OR-NOP + 3-hydroxy-4-methyl-L-proline (rxn48191)